Pathway: L-proline biosynthesis
Organism: Ruthia magnifica subsp. Calyptogena magnifica

Class: Amino-acid biosynthesis

Sub-pathway: L-glutamate 5-semialdehyde from L-glutamate
Step 2 of 2: Gamma-glutamyl phosphate reductase, gene proA (Rmag_0133), UniProt A1AVH0, EC 1.2.1.41
  L-glutamate 5-semialdehyde + phosphate + NADP(+) = L-glutamyl 5-phosphate + NADPH + H(+) [RHEA:19541]
  Location: Cytoplasm
  Function: Catalyzes the NADPH-dependent reduction of L-glutamate 5-phosphate into L-glutamate 5-semialdehyde and phosphate. The product spontaneously undergoes cyclization to form 1-pyrroline-5-carboxylate.
  Evidence for the pathway: by sequence model
